Reaction class: C5a-C6a:N1a+*-*+O6a:C1b+O5a-C1b+O6a; C5a-C6a:N1a+*-*+O6a:C1b+O5a-C1b+O6a
KEGG reaction class RC01301 (atom-type changes at the reaction centre, the different atoms and the matched atoms)

Substrate-product pairs
  Cobyrinate / Cob(II)yrinate a,c diamide
  Hydrogenobyrinate / Hydrogenobyrinate a,c diamide
  Nickel-sirohydrochlorin / Nickel-sirohydrochlorin a,c-diamide

Reactions
  Hydrogenobyrinate + 2 L-Glutamine + 2 ATP + 2 H2O <=> Hydrogenobyrinate a,c diamide + 2 Orthophosphate + 2 L-Glutamate + 2 ADP (R05224)
  Cobyrinate + 2 L-Glutamine + 2 ATP + 2 H2O <=> Cob(II)yrinate a,c diamide + 2 L-Glutamate + 2 ADP + 2 Orthophosphate (R05815)
  Nickel-sirohydrochlorin + 2 ATP + 2 L-Glutamine + 2 H2O <=> Nickel-sirohydrochlorin a,c-diamide + 2 ADP + 2 L-Glutamate + 2 Orthophosphate (R11627)

Pathways
  Porphyrin metabolism (rn00860)
  Metabolic pathways (rn01100)
  Biosynthesis of secondary metabolites (rn01110)
  Microbial metabolism in diverse environments (rn01120)
  Biosynthesis of cofactors (rn01240)

Orthologs
  cobyrinic acid a,c-diamide synthase [EC:6.3.5.9 6.3.5.11] (K02224)
  Ni-sirohydrochlorin a,c-diamide synthase [EC:6.3.5.12] (K22012)
